Pathway: AMP biosynthesis via salvage pathway
Organism: Vibrio cholerae serotype O1 (strain M66-2)

Class: Purine metabolism

Sub-pathway: AMP from ADP
Step 1 of 1: Adenylate kinase, gene adk (VCM66_0942), UniProt C3LTN4, EC 2.7.4.3
  AMP + ATP = 2 ADP [RHEA:12973]
  Location: Cytoplasm
  Evidence for the pathway: by sequence model

Sub-pathway: AMP from adenine
Step 1 of 1: Adenine phosphoribosyltransferase, gene apt (VCM66_1008), UniProt C3LTV0, EC 2.4.2.7
  AMP + diphosphate = 5-phospho-alpha-D-ribose 1-diphosphate + adenine [RHEA:16609]
  Location: Cytoplasm
  Evidence for the pathway: by sequence model
